MNXR135353: phytoene dehydrogenase, chloroplast / phytoene desaturase (PDS)

Reaction: H2 + all-trans-phytofluene = all-trans-phytoene
Mass and charge balanced.
Compounds:
- H2 (MNXM1108018; chebi:18276), H2, charge 0, SMILES [H][H]
- all-trans-phytofluene (MNXM1364456; chebi:28129), C40H62, charge 0, SMILES CC(C)=CCC/C(C)=C/CC/C(C)=C/C=C/C(C)=C/C=C/C=C(\C)CC/C=C(\C)CC/C=C(\C)CCC=C(C)C
- all-trans-phytoene (MNXM1370263; chebi:8191), C40H64, charge 0, SMILES CC(C)=CCC/C(C)=C/CC/C(C)=C/CC/C(C)=C/C=C/C=C(\C)CC/C=C(\C)CC/C=C(\C)CCC=C(C)C
EC numbers: 1.14.99.-

The same reaction in each source database:
- ModelSEED rxn06784 (phytoene dehydrogenase, chloroplast / phytoene desaturase (PDS); R_R04786_c; phytoene dehydrogenase, phytoene desaturase (PDS)): Phytoene = Phytofluene + H2
